Tetradecanoylphorbol Acetate (part 9 of 18)
Homo sapiens, Comparative Toxicogenomics Database, MeSH D013755

- Glucosamine analog inhibits the reaction [Tetradecanoylphorbol Acetate results in increased expression of MMP2 mRNA] (PMID 19375915)
- Glucosamine inhibits the reaction [Tetradecanoylphorbol Acetate results in increased expression of MMP2 mRNA] (PMID 17498959)
- Glucosamine inhibits the reaction [Tetradecanoylphorbol Acetate results in increased expression of MMP2 protein] (PMID 17498959)
- Hydroxamic Acids inhibits the reaction [Tetradecanoylphorbol Acetate results in increased expression of MMP2 protein] (PMID 27163855)
- Hydroxamic Acids inhibits the reaction [Tetradecanoylphorbol Acetate results in increased secretion of MMP2 protein] (PMID 27163855)
- Metformin inhibits the reaction [Tetradecanoylphorbol Acetate results in increased expression of MMP2 protein] (PMID 20590612)
- oxophenylarsine inhibits the reaction [Tetradecanoylphorbol Acetate results in increased expression of MMP2 protein] (PMID 10569804)
- pyrazolanthrone inhibits the reaction [Tetradecanoylphorbol Acetate results in increased activity of MMP2 protein] (PMID 20599481)
- pyrazolanthrone inhibits the reaction [Tetradecanoylphorbol Acetate results in increased expression of MMP2 mRNA] (PMID 20599481)
- rottlerin inhibits the reaction [Tetradecanoylphorbol Acetate results in increased activity of MMP2 protein] (PMID 20599481)
- rottlerin inhibits the reaction [Tetradecanoylphorbol Acetate results in increased expression of MMP2 mRNA] (PMID 20599481)
- SB 203580 inhibits the reaction [Tetradecanoylphorbol Acetate results in increased activity of MMP2 protein] (PMID 20599481)
- SB 203580 inhibits the reaction [Tetradecanoylphorbol Acetate results in increased expression of MMP2 mRNA] (PMID 20599481)
- Tetradecanoylphorbol Acetate results in increased expression of and results in increased activity of MMP2 protein (PMID 19375915)
- Tetradecanoylphorbol Acetate results in increased expression of and results in increased secretion of MMP2 protein (PMID 27163855)
- tomatidine inhibits the reaction [Tetradecanoylphorbol Acetate results in increased expression of MMP2 protein modified form] (PMID 31545954)
- Troglitazone inhibits the reaction [Tetradecanoylphorbol Acetate results in increased expression of MMP2 mRNA] (PMID 18155510)
- U 0126 inhibits the reaction [Tetradecanoylphorbol Acetate results in increased activity of MMP2 protein] (PMID 20599481)
- U 0126 inhibits the reaction [Tetradecanoylphorbol Acetate results in increased expression of MMP2 mRNA] (PMID 20599481)
- Vanadates inhibits the reaction [Tetradecanoylphorbol Acetate results in increased expression of MMP2 protein] (PMID 10569804)
- Vorinostat inhibits the reaction [Tetradecanoylphorbol Acetate results in increased expression of and results in increased secretion of MMP2 protein] (PMID 27163855)
- Dexamethasone inhibits the reaction [Tetradecanoylphorbol Acetate results in increased expression of MMP3 mRNA] (PMID 20858459)
- Dihydrotestosterone inhibits the reaction [Tetradecanoylphorbol Acetate results in increased expression of MMP3 mRNA] (PMID 8798622)
- Metribolone inhibits the reaction [Tetradecanoylphorbol Acetate results in increased expression of MMP3 mRNA] (PMID 8798622)
- mibolerone inhibits the reaction [Tetradecanoylphorbol Acetate results in increased expression of MMP3 mRNA] (PMID 8798622)
- Peptides inhibits the reaction [Tetradecanoylphorbol Acetate results in increased expression of MMP3 mRNA] (PMID 20004183)
- Peptides inhibits the reaction [Tetradecanoylphorbol Acetate results in increased expression of MMP3 protein] (PMID 20004183)
- pyrazolanthrone inhibits the reaction [Tetradecanoylphorbol Acetate results in increased expression of MMP3 protein] (PMID 20004183)
- SB 203580 inhibits the reaction [Tetradecanoylphorbol Acetate results in increased expression of MMP3 protein] (PMID 20004183)
- Tretinoin inhibits the reaction [Tetradecanoylphorbol Acetate results in increased expression of MMP3 mRNA] (PMID 16176868)
- U 0126 inhibits the reaction [Tetradecanoylphorbol Acetate results in increased expression of MMP3 protein] (PMID 20004183)
- [Zinc co-treated with Tetradecanoylphorbol Acetate] affects the expression of MMP8 mRNA (PMID 16979875)
- 10-nitro-oleic acid inhibits the reaction [Tetradecanoylphorbol Acetate results in increased expression of MMP9 mRNA] (PMID 21454668)
- 10-nitro-oleic acid inhibits the reaction [Tetradecanoylphorbol Acetate results in increased secretion of MMP9 protein] (PMID 21454668)
- 1,2-bis(2-aminophenoxy)ethane N,N,N',N'-tetraacetic acid acetoxymethyl ester inhibits the reaction [Tetradecanoylphorbol Acetate results in increased activity of MMP9 protein] (PMID 20590612)
- 1,2-bis(2-aminophenoxy)ethane N,N,N',N'-tetraacetic acid acetoxymethyl ester inhibits the reaction [Tetradecanoylphorbol Acetate results in increased secretion of MMP9 protein] (PMID 20590612)
- 2-(2-amino-3-methoxyphenyl)-4H-1-benzopyran-4-one inhibits the reaction [Tetradecanoylphorbol Acetate results in increased activity of MMP9 protein] (PMID 19447859, 19804834)
- 2-(2-amino-3-methoxyphenyl)-4H-1-benzopyran-4-one inhibits the reaction [Tetradecanoylphorbol Acetate results in increased expression of and results in increased activity of MMP9 protein] (PMID 18628248, 23288142)
- 2-(2-amino-3-methoxyphenyl)-4H-1-benzopyran-4-one inhibits the reaction [Tetradecanoylphorbol Acetate results in increased expression of MMP9 mRNA] (PMID 19804834, 25656647)
- 2-(2-amino-3-methoxyphenyl)-4H-1-benzopyran-4-one inhibits the reaction [Tetradecanoylphorbol Acetate results in increased expression of MMP9 protein] (PMID 25656647)
- 2-(2-amino-3-methoxyphenyl)-4H-1-benzopyran-4-one inhibits the reaction [Tetradecanoylphorbol Acetate results in increased secretion of MMP9 protein] (PMID 12745093, 15728660, 21354279)
- 2-(4-morpholinyl)-8-phenyl-4H-1-benzopyran-4-one inhibits the reaction [Tetradecanoylphorbol Acetate results in increased activity of MMP9 protein] (PMID 19447859, 25866363)
- 2-(4-morpholinyl)-8-phenyl-4H-1-benzopyran-4-one inhibits the reaction [Tetradecanoylphorbol Acetate results in increased expression of MMP9 mRNA] (PMID 25656647)
- 2-(4-morpholinyl)-8-phenyl-4H-1-benzopyran-4-one inhibits the reaction [Tetradecanoylphorbol Acetate results in increased expression of MMP9 protein] (PMID 25656647)
- 2-(4-morpholinyl)-8-phenyl-4H-1-benzopyran-4-one inhibits the reaction [Tetradecanoylphorbol Acetate results in increased secretion of and results in increased activity of MMP9 protein] (PMID 30590137)
- 2-chloro-5-nitrobenzanilide inhibits the reaction [10-nitro-oleic acid inhibits the reaction [Tetradecanoylphorbol Acetate results in increased secretion of MMP9 protein]] (PMID 21454668)
- 2-chloro-5-nitrobenzanilide inhibits the reaction [Pioglitazone inhibits the reaction [Tetradecanoylphorbol Acetate results in increased activity of MMP9 protein]] (PMID 17055343)
- 2-chloro-5-nitrobenzanilide inhibits the reaction [Resveratrol inhibits the reaction [Tetradecanoylphorbol Acetate results in increased activity of MMP9 protein]] (PMID 17055343)
- 3,4-dihydroxyphenylethanol inhibits the reaction [Tetradecanoylphorbol Acetate results in increased expression of MMP9 mRNA] (PMID 22595400)
- 3,4-dihydroxyphenylethanol inhibits the reaction [Tetradecanoylphorbol Acetate results in increased secretion of MMP9 protein] (PMID 22595400)
- 3-(4-methylphenylsulfonyl)-2-propenenitrile inhibits the reaction [Tetradecanoylphorbol Acetate results in increased expression of MMP9 protein] (PMID 25656647)
- 3,5-bis(2-fluorobenzylidene)piperidin-4-one inhibits the reaction [Tetradecanoylphorbol Acetate results in increased expression of and results in increased activity of MMP9 protein] (PMID 36413041)
- 3,5-bis(2-fluorobenzylidene)piperidin-4-one inhibits the reaction [Tetradecanoylphorbol Acetate results in increased expression of MMP9 mRNA] (PMID 36413041)
- 3-caffeoyl-4-dihydrocaffeoylquinic acid inhibits the reaction [Tetradecanoylphorbol Acetate results in increased activity of MMP9 protein] (PMID 20599481)
- 3-caffeoyl-4-dihydrocaffeoylquinic acid inhibits the reaction [Tetradecanoylphorbol Acetate results in increased expression of MMP9 mRNA] (PMID 20599481)
- 3-caffeoyl-4-dihydrocaffeoylquinic acid inhibits the reaction [Tetradecanoylphorbol Acetate results in increased expression of MMP9 protein] (PMID 20599481)
- 3-caffeoyl-4-dihydrocaffeoylquinic acid promotes the reaction [Curcumin inhibits the reaction [Tetradecanoylphorbol Acetate results in increased expression of MMP9 mRNA]] (PMID 20599481)
- 4-(4-fluorophenyl)-2-(4-hydroxyphenyl)-5-(4-pyridyl)imidazole inhibits the reaction [Tetradecanoylphorbol Acetate results in increased activity of MMP9 protein] (PMID 19447859)
- [4-methyl-N1-(3-phenylpropyl)benzene-1,2-diamine co-treated with kahweol acetate] inhibits the reaction [Tetradecanoylphorbol Acetate results in increased secretion of and results in increased activity of MMP9 protein] (PMID 30590137)
- 4-methyl-N1-(3-phenylpropyl)benzene-1,2-diamine inhibits the reaction [Tetradecanoylphorbol Acetate results in increased expression of MMP9 mRNA] (PMID 20152819, 21354279)
- 4-methyl-N1-(3-phenylpropyl)benzene-1,2-diamine inhibits the reaction [Tetradecanoylphorbol Acetate results in increased expression of MMP9 protein] (PMID 20152819, 21354279)
- 4-methyl-N1-(3-phenylpropyl)benzene-1,2-diamine inhibits the reaction [Tetradecanoylphorbol Acetate results in increased secretion of and results in increased activity of MMP9 protein] (PMID 30590137)
- 4-methyl-N1-(3-phenylpropyl)benzene-1,2-diamine promotes the reaction [Curcumin inhibits the reaction [Tetradecanoylphorbol Acetate results in increased expression of MMP9 mRNA]] (PMID 20152819)
- 4-methyl-N1-(3-phenylpropyl)benzene-1,2-diamine promotes the reaction [Curcumin inhibits the reaction [Tetradecanoylphorbol Acetate results in increased expression of MMP9 protein]] (PMID 20152819)
- 5,7-dihydroxy-6-methoxy-2-phenylchromen-4-one inhibits the reaction [Tetradecanoylphorbol Acetate results in increased expression of and results in increased activity of MMP9 protein] (PMID 22245252)
- antroquinonol inhibits the reaction [Tetradecanoylphorbol Acetate results in increased expression of MMP9 mRNA] (PMID 25656647)
- antroquinonol inhibits the reaction [Tetradecanoylphorbol Acetate results in increased expression of MMP9 protein] (PMID 25656647)
- Apigenin inhibits the reaction [Tetradecanoylphorbol Acetate results in increased activity of MMP9 protein] (PMID 22634262)
- Apigenin inhibits the reaction [Tetradecanoylphorbol Acetate results in increased expression of MMP9 mRNA] (PMID 22634262)
- Arsenic Trioxide inhibits the reaction [Tetradecanoylphorbol Acetate results in increased expression of MMP9 mRNA] (PMID 23253724)
- Arsenic Trioxide inhibits the reaction [Tetradecanoylphorbol Acetate results in increased secretion of and results in increased activity of MMP9 protein] (PMID 23253724)
- Arsenic Trioxide inhibits the reaction [Tetradecanoylphorbol Acetate results in increased secretion of MMP9 protein] (PMID 15962302)
- artenimol inhibits the reaction [Tetradecanoylphorbol Acetate results in increased activity of MMP9 protein] (PMID 20152819)
- artenimol inhibits the reaction [Tetradecanoylphorbol Acetate results in increased expression of MMP9 mRNA] (PMID 20152819)
- artenimol inhibits the reaction [Tetradecanoylphorbol Acetate results in increased secretion of MMP9 protein] (PMID 20152819)
- ascofuranone inhibits the reaction [Tetradecanoylphorbol Acetate results in increased secretion of MMP9 mRNA] (PMID 17114644)
- ascofuranone inhibits the reaction [Tetradecanoylphorbol Acetate results in increased secretion of MMP9 protein] (PMID 17114644)
- Atorvastatin inhibits the reaction [Tetradecanoylphorbol Acetate results in increased activity of MMP9 protein] (PMID 26614570)
- Atorvastatin inhibits the reaction [Tetradecanoylphorbol Acetate results in increased secretion of MMP9 protein] (PMID 15728660)
- baicalein inhibits the reaction [Tetradecanoylphorbol Acetate results in increased activity of MMP9 protein] (PMID 19804834)
- Beclomethasone inhibits the reaction [Tetradecanoylphorbol Acetate results in increased activity of MMP9 protein] (PMID 10455257)
- Bee Venoms inhibits the reaction [Tetradecanoylphorbol Acetate results in increased expression of and results in increased activity of MMP9 protein] (PMID 19969058)
- Benzofurans analog inhibits the reaction [Tetradecanoylphorbol Acetate results in increased expression of MMP9 mRNA] (PMID 30696844)
- bisindolylmaleimide I inhibits the reaction [Tetradecanoylphorbol Acetate results in increased activity of MMP9 protein] (PMID 19447859)
- bisindolylmaleimide I inhibits the reaction [Tetradecanoylphorbol Acetate results in increased expression of and results in increased activity of MMP9 protein] (PMID 23288142)
- bisindolylmaleimide I inhibits the reaction [Tetradecanoylphorbol Acetate results in increased secretion of MMP9 protein] (PMID 12745093)
- bisindolylmaleimide inhibits the reaction [Tetradecanoylphorbol Acetate results in increased activity of MMP9 protein] (PMID 25866363)
- cordycepin inhibits the reaction [Tetradecanoylphorbol Acetate results in increased expression of and results in increased secretion of MMP9 protein] (PMID 20043135)
- cordycepin inhibits the reaction [Tetradecanoylphorbol Acetate results in increased expression of MMP9 mRNA] (PMID 20043135)
- Curcumin inhibits the reaction [Tetradecanoylphorbol Acetate results in increased expression of and results in increased activity of MMP9 protein] (PMID 18628248)
- Curcumin inhibits the reaction [Tetradecanoylphorbol Acetate results in increased expression of MMP9 mRNA] (PMID 20152819, 20599481, 21354279)
- Curcumin inhibits the reaction [Tetradecanoylphorbol Acetate results in increased expression of MMP9 protein] (PMID 20152819, 21354279, 24211270)
- Curcumin promotes the reaction [3-caffeoyl-4-dihydrocaffeoylquinic acid inhibits the reaction [Tetradecanoylphorbol Acetate results in increased expression of MMP9 mRNA]] (PMID 20599481)
- Curcumin promotes the reaction [4-methyl-N1-(3-phenylpropyl)benzene-1,2-diamine inhibits the reaction [Tetradecanoylphorbol Acetate results in increased expression of MMP9 mRNA]] (PMID 20152819)
- Curcumin promotes the reaction [4-methyl-N1-(3-phenylpropyl)benzene-1,2-diamine inhibits the reaction [Tetradecanoylphorbol Acetate results in increased expression of MMP9 protein]] (PMID 20152819)
- Dexamethasone inhibits the reaction [Tetradecanoylphorbol Acetate results in increased activity of MMP9 protein] (PMID 10455257)
- Dexamethasone inhibits the reaction [Tetradecanoylphorbol Acetate results in increased expression of MMP9 mRNA] (PMID 30696844)
- diphenyleneiodonium inhibits the reaction [Tetradecanoylphorbol Acetate results in increased activity of MMP9 protein] (PMID 19804834)
- Docosahexaenoic Acids inhibits the reaction [Tetradecanoylphorbol Acetate results in increased expression of and results in increased activity of MMP9 protein] (PMID 23288142)
- Doxycycline inhibits the reaction [Tetradecanoylphorbol Acetate results in increased expression of and results in increased activity of MMP9 protein] (PMID 19375915)
- Doxycycline inhibits the reaction [Tetradecanoylphorbol Acetate results in increased expression of MMP9 protein] (PMID 17498959)
- geranylgeranyl pyrophosphate inhibits the reaction [Simvastatin inhibits the reaction [Tetradecanoylphorbol Acetate results in increased expression of MMP9 mRNA]] (PMID 15728660)
- geranylgeranyl pyrophosphate inhibits the reaction [Simvastatin inhibits the reaction [Tetradecanoylphorbol Acetate results in increased secretion of MMP9 protein]] (PMID 15728660)
- Glucosamine analog inhibits the reaction [Tetradecanoylphorbol Acetate results in increased expression of and results in increased activity of MMP9 protein] (PMID 19375915)
- Glucosamine analog inhibits the reaction [Tetradecanoylphorbol Acetate results in increased expression of MMP9 mRNA] (PMID 19375915)
- Glucosamine inhibits the reaction [Tetradecanoylphorbol Acetate results in increased expression of MMP9 mRNA] (PMID 17498959)
- Glucosamine inhibits the reaction [Tetradecanoylphorbol Acetate results in increased expression of MMP9 protein] (PMID 17498959)
- glycitein inhibits the reaction [Tetradecanoylphorbol Acetate results in increased secretion of MMP9 protein] (PMID 20188714)
- Go 6976 inhibits the reaction [Tetradecanoylphorbol Acetate results in increased activity of MMP9 protein] (PMID 19804834)
- Go 6976 inhibits the reaction [Tetradecanoylphorbol Acetate results in increased expression of MMP9 mRNA] (PMID 21354279)
- Go 6976 inhibits the reaction [Tetradecanoylphorbol Acetate results in increased expression of MMP9 protein] (PMID 21354279)
- Go 6976 inhibits the reaction [Tetradecanoylphorbol Acetate results in increased secretion of and results in increased activity of MMP9 protein] (PMID 20152819)
- Go 6976 inhibits the reaction [Tetradecanoylphorbol Acetate results in increased secretion of MMP9 protein] (PMID 21354279)
- Hesperidin inhibits the reaction [Tetradecanoylphorbol Acetate results in increased expression of MMP9 mRNA] (PMID 20138977)
- Hydroxamic Acids inhibits the reaction [Tetradecanoylphorbol Acetate results in increased expression of MMP9 protein] (PMID 27163855)
- Hydroxamic Acids inhibits the reaction [Tetradecanoylphorbol Acetate results in increased secretion of MMP9 protein] (PMID 27163855)
- iron protoporphyrin IX inhibits the reaction [Tetradecanoylphorbol Acetate results in increased expression of MMP9 protein] (PMID 24211270)
- [kahweol acetate co-treated with 2-(4-morpholinyl)-8-phenyl-4H-1-benzopyran-4-one] inhibits the reaction [Tetradecanoylphorbol Acetate results in increased secretion of and results in increased activity of MMP9 protein] (PMID 30590137)
- [kahweol acetate co-treated with pyrazolanthrone] inhibits the reaction [Tetradecanoylphorbol Acetate results in increased secretion of and results in increased activity of MMP9 protein] (PMID 30590137)
- [kahweol acetate co-treated with SB 203580] inhibits the reaction [Tetradecanoylphorbol Acetate results in increased secretion of and results in increased activity of MMP9 protein] (PMID 30590137)
- kahweol acetate inhibits the reaction [Tetradecanoylphorbol Acetate results in increased expression of MMP9 mRNA] (PMID 30590137)
- kahweol acetate inhibits the reaction [Tetradecanoylphorbol Acetate results in increased secretion of and results in increased activity of MMP9 protein] (PMID 30590137)
- Luteolin analog inhibits the reaction [Tetradecanoylphorbol Acetate results in increased expression of MMP9 mRNA] (PMID 30133131)
- Luteolin analog inhibits the reaction [Tetradecanoylphorbol Acetate results in increased expression of MMP9 protein] (PMID 30133131)
- Melitten inhibits the reaction [Tetradecanoylphorbol Acetate results in increased expression of and results in increased activity of MMP9 protein] (PMID 19969058)
- Melitten inhibits the reaction [Tetradecanoylphorbol Acetate results in increased expression of and results in increased secretion of MMP9 protein] (PMID 20082219)
- Melitten inhibits the reaction [Tetradecanoylphorbol Acetate results in increased expression of MMP9 mRNA] (PMID 20082219)
- Metformin inhibits the reaction [Tetradecanoylphorbol Acetate results in increased activity of MMP9 protein] (PMID 20590612)
- Metformin inhibits the reaction [Tetradecanoylphorbol Acetate results in increased expression of MMP9 mRNA] (PMID 20590612)
- Metformin inhibits the reaction [Tetradecanoylphorbol Acetate results in increased expression of MMP9 protein] (PMID 20590612)
- Mevalonic Acid inhibits the reaction [Simvastatin inhibits the reaction [Tetradecanoylphorbol Acetate results in increased secretion of MMP9 protein]] (PMID 15728660)
- myricetin inhibits the reaction [Tetradecanoylphorbol Acetate results in increased activity of MMP9 protein] (PMID 19804834)
- N-2-(4-bromophenyl) ethyl caffeamide inhibits the reaction [Tetradecanoylphorbol Acetate results in increased expression of MMP9 protein] (PMID 20093109)
- N-(2-cyclohexyloxy-4-nitrophenyl)methanesulfonamide inhibits the reaction [Tetradecanoylphorbol Acetate results in increased activity of MMP9 protein] (PMID 19804834)
- N-(2-cyclohexyloxy-4-nitrophenyl)methanesulfonamide inhibits the reaction [Tetradecanoylphorbol Acetate results in increased expression of MMP9 mRNA] (PMID 19804834)
- naringenin inhibits the reaction [Tetradecanoylphorbol Acetate results in increased activity of MMP9 protein] (PMID 25866363)
- naringenin inhibits the reaction [Tetradecanoylphorbol Acetate results in increased expression of and results in increased secretion of MMP9 protein] (PMID 25866363)
- naringenin inhibits the reaction [Tetradecanoylphorbol Acetate results in increased expression of MMP9 mRNA] (PMID 25866363)
- naringin inhibits the reaction [Tetradecanoylphorbol Acetate results in increased expression of MMP9 mRNA] (PMID 25866363)
- Nitrites inhibits the reaction [Tetradecanoylphorbol Acetate results in increased activity of MMP9 protein] (PMID 26614570)
- oleuropein inhibits the reaction [Tetradecanoylphorbol Acetate results in increased expression of MMP9 mRNA] (PMID 22595400)
- oleuropein inhibits the reaction [Tetradecanoylphorbol Acetate results in increased secretion of MMP9 protein] (PMID 22595400)
- oxophenylarsine inhibits the reaction [Tetradecanoylphorbol Acetate results in increased expression of MMP9 protein] (PMID 10569804)
- Pioglitazone inhibits the reaction [Tetradecanoylphorbol Acetate results in increased activity of MMP9 protein] (PMID 17055343)
- piperine inhibits the reaction [Tetradecanoylphorbol Acetate results in increased expression of MMP9 mRNA] (PMID 21354279)
- piperine inhibits the reaction [Tetradecanoylphorbol Acetate results in increased expression of MMP9 protein] (PMID 21354279)
- Plant Extracts inhibits the reaction [Tetradecanoylphorbol Acetate results in increased activity of MMP9 protein] (PMID 22634262, 32519806)
- Plant Extracts inhibits the reaction [Tetradecanoylphorbol Acetate results in increased expression of MMP9 mRNA] (PMID 22634262, 30259628, 32519806)
- Plant Extracts inhibits the reaction [Tetradecanoylphorbol Acetate results in increased expression of MMP9 protein] (PMID 30259628)
- pterostilbene inhibits the reaction [Tetradecanoylphorbol Acetate results in increased expression of and results in increased activity of MMP9 protein] (PMID 19447859)
- pterostilbene inhibits the reaction [Tetradecanoylphorbol Acetate results in increased expression of MMP9 mRNA] (PMID 19447859)
- pyrazolanthrone inhibits the reaction [Tetradecanoylphorbol Acetate results in increased activity of MMP9 protein] (PMID 19447859)
- pyrazolanthrone inhibits the reaction [Tetradecanoylphorbol Acetate results in increased expression of MMP9 mRNA] (PMID 30133131)
- pyrazolanthrone inhibits the reaction [Tetradecanoylphorbol Acetate results in increased expression of MMP9 protein] (PMID 30133131)
- pyrazolanthrone inhibits the reaction [Tetradecanoylphorbol Acetate results in increased secretion of and results in increased activity of MMP9 protein] (PMID 20152819, 30590137)
- pyrazolanthrone inhibits the reaction [Tetradecanoylphorbol Acetate results in increased secretion of MMP9 protein] (PMID 21354279)
- Quercetin inhibits the reaction [Tetradecanoylphorbol Acetate results in increased activity of MMP9 protein] (PMID 19804834)
- Quercetin inhibits the reaction [Tetradecanoylphorbol Acetate results in increased expression of and results in increased activity of MMP9 protein] (PMID 18628248)
- Quercetin inhibits the reaction [Tetradecanoylphorbol Acetate results in increased expression of MMP9 mRNA] (PMID 18628248, 22595400)
- Quercetin inhibits the reaction [Tetradecanoylphorbol Acetate results in increased secretion of MMP9 protein] (PMID 22595400)
- Reactive Oxygen Species affects the reaction [Tetradecanoylphorbol Acetate results in increased activity of MMP9 protein] (PMID 19804834)
- Resveratrol inhibits the reaction [Tetradecanoylphorbol Acetate results in increased activity of MMP9 protein] (PMID 17055343)
- Resveratrol inhibits the reaction [Tetradecanoylphorbol Acetate results in increased expression of MMP9 mRNA] (PMID 22523472, 22595400, 22696189)
- Resveratrol inhibits the reaction [Tetradecanoylphorbol Acetate results in increased expression of MMP9 protein] (PMID 22696189)
- Resveratrol inhibits the reaction [Tetradecanoylphorbol Acetate results in increased secretion of MMP9 protein] (PMID 22523472, 22595400)
- Rosiglitazone inhibits the reaction [Tetradecanoylphorbol Acetate results in increased expression of MMP9 mRNA] (PMID 21454668)
- Rosiglitazone inhibits the reaction [Tetradecanoylphorbol Acetate results in increased secretion of MMP9 protein] (PMID 21454668)
- SB 203580 inhibits the reaction [Tetradecanoylphorbol Acetate results in increased secretion of and results in increased activity of MMP9 protein] (PMID 20152819, 30590137)
- SB 203580 inhibits the reaction [Tetradecanoylphorbol Acetate results in increased secretion of MMP9 protein] (PMID 21354279)
- SB 203580 promotes the reaction [3,5-bis(2-fluorobenzylidene)piperidin-4-one inhibits the reaction [Tetradecanoylphorbol Acetate results in increased activity of MMP9 protein]] (PMID 36413041)
- shogaol analog inhibits the reaction [Tetradecanoylphorbol Acetate results in increased expression of and results in increased secretion of MMP9 protein] (PMID 23899529)
- shogaol analog inhibits the reaction [Tetradecanoylphorbol Acetate results in increased expression of MMP9 mRNA] (PMID 23899529)
- Sildenafil Citrate promotes the reaction [Atorvastatin inhibits the reaction [Tetradecanoylphorbol Acetate results in increased activity of MMP9 protein]] (PMID 26614570)
- Simvastatin inhibits the reaction [Tetradecanoylphorbol Acetate results in increased expression of MMP9 mRNA] (PMID 15728660)
- Simvastatin inhibits the reaction [Tetradecanoylphorbol Acetate results in increased secretion of MMP9 protein] (PMID 15728660)
- solithromycin inhibits the reaction [Tetradecanoylphorbol Acetate results in increased activity of MMP9 protein] (PMID 23359665)
- Sulfasalazine inhibits the reaction [Tetradecanoylphorbol Acetate results in increased secretion of MMP9 protein] (PMID 12745093)
- Tetradecanoylphorbol Acetate results in increased activity of and results in increased expression of MMP9 protein (PMID 14627504)
- Tetradecanoylphorbol Acetate results in increased expression of and results in increased activity of MMP9 protein (PMID 18628248, 19375915, 19447859)
- Tetradecanoylphorbol Acetate results in increased expression of and results in increased secretion of MMP9 protein (PMID 20043135, 20082219, 23899529)
- Tetradecanoylphorbol Acetate results in increased secretion of and results in increased activity of MMP9 protein (PMID 20152819, 23253724, 30590137)
- tomatidine inhibits the reaction [Tetradecanoylphorbol Acetate results in increased expression of MMP9 protein] (PMID 31545954)
- tricetin inhibits the reaction [Tetradecanoylphorbol Acetate results in increased activity of MMP9 protein] (PMID 28731287)
- tricetin inhibits the reaction [Tetradecanoylphorbol Acetate results in increased expression of MMP9 mRNA] (PMID 28731287)
- Troglitazone inhibits the reaction [Tetradecanoylphorbol Acetate results in increased expression of MMP9 mRNA] (PMID 18155510)
- U 0126 inhibits the reaction [Tetradecanoylphorbol Acetate results in increased secretion of and results in increased activity of MMP9 protein] (PMID 20152819)
- U 0126 inhibits the reaction [Tetradecanoylphorbol Acetate results in increased secretion of MMP9 protein] (PMID 12745093)
- Vanadates inhibits the reaction [Tetradecanoylphorbol Acetate results in increased expression of MMP9 mRNA] (PMID 10569804)
- Vanadates inhibits the reaction [Tetradecanoylphorbol Acetate results in increased expression of MMP9 protein] (PMID 10569804)
- Vorinostat inhibits the reaction [Tetradecanoylphorbol Acetate results in increased expression of and results in increased secretion of MMP9 protein] (PMID 27163855)
- W 7 inhibits the reaction [Tetradecanoylphorbol Acetate results in increased activity of MMP9 protein] (PMID 20590612)
- W 7 inhibits the reaction [Tetradecanoylphorbol Acetate results in increased secretion of MMP9 protein] (PMID 20590612)
- wogonin inhibits the reaction [Tetradecanoylphorbol Acetate results in increased expression of and results in increased activity of MMP9 protein] (PMID 21295103)
- Wortmannin inhibits the reaction [Tetradecanoylphorbol Acetate results in increased expression of and results in increased activity of MMP9 protein] (PMID 23288142)
- Y 27632 inhibits the reaction [Tetradecanoylphorbol Acetate results in increased secretion of MMP9 protein] (PMID 15728660)
- Carvedilol inhibits the reaction [Tetradecanoylphorbol Acetate results in increased secretion of MPO protein] (PMID 16601795, 18987595)
- Catechin analog inhibits the reaction [Tetradecanoylphorbol Acetate results in increased expression of MPO protein] (PMID 26187476)
- CMI 392 inhibits the reaction [Tetradecanoylphorbol Acetate results in increased activity of MPO protein] (PMID 11529688)
- epicatechin gallate inhibits the reaction [Tetradecanoylphorbol Acetate results in increased expression of MPO protein] (PMID 26187476)
